Organism: Escherichia coli K-12 MG1655
Source: EcoCyc 27.1

Reaction steps:
1. chorismate <=> isochorismate (EC 5.4.4.2)
   enzyme: isochorismate synthase, encoded by entC (b0593); cofactors: Mg2+; Km chorismate 7 µM, isochorismate 5 µM, chorismate 14 µM; kcat chorismate 0.67 /s, chorismate 2.88 /s, isochorismate 1.8 /s; evidence: experimental, PMID 2536681, 4928016, 2684979, 2139795, 20079748. Note: The equilibrium constant for the reaction is 0.56, lying towards the side of chorismate [PMID 2139795].
   enzyme: isochorismate synthase, encoded by menF (b2265); cofactors: Mg2+; inhibited by 2-mercaptoethanol, N-ethylmaleimide, L-dithiothreitol; Km chorismate 166.9 µM, chorismate 192 µM, chorismate 195 µM, isochorismate 119 µM; kcat chorismate 0.35 /s, chorismate 1.33 /s; evidence: experimental, PMID 8764478, 9150206, 9795253, 17240978
2. H+ + isochorismate + 2-oxoglutarate => 2-succinyl-5-enolpyruvoyl-6-hydroxy-3-cyclohexene-1-carboxylate + CO2 (EC 2.2.1.9)
   enzyme: 2-succinyl-5-enolpyruvyl-6-hydroxy-3-cyclohexene-1-carboxylate synthase, encoded by menD (b2264); cofactors: thiamine diphosphate, Mg2+, Mn2+; inhibited by tetrahydrothiamine diphosphate; Km 2-oxoglutarate 2.9 µM, isochorismate 0.08 µM, 2-oxoglutarate 9.9 µM, isochorismate 0.053 µM, 2-oxoglutarate 1.5 µM; kcat 2-oxoglutarate 0.286667 /s, isochorismate 0.336667 /s, isochorismate 0.283333 /s, 2-oxoglutarate 0.075 /s, isochorismate 0.05 /s; evidence: experimental, PMID 7026552, 17760421, 6337125, 21928762, 20199062, 30341164. Note: Association and dissociation constants were measured for thiamine diphosphate (1.3 - 1.39 x 10^-8 M) and oxoglutarate (1.19 - 7.5 x 10^-8 M) [PMID 19703421].
3. 2-succinyl-5-enolpyruvoyl-6-hydroxy-3-cyclohexene-1-carboxylate => (1R,6R)-6-hydroxy-2-succinylcyclohexa-2,4-diene-1-carboxylate + pyruvate (EC 4.2.99.20)
   enzyme: (1R,6R)-2-succinyl-6-hydroxy-2,4-cyclohexadiene-1-carboxylate synthase, encoded by menH (b2263); Km 2-succinyl-5-enolpyruvoyl-6-hydroxy-3-cyclohexene-1-carboxylate 10.1 µM, 2-succinyl-5-enolpyruvoyl-6-hydroxy-3-cyclohexene-1-carboxylate 19.1 µM, 2-succinyl-5-enolpyruvoyl-6-hydroxy-3-cyclohexene-1-carboxylate 8.3 µM; kcat 2-succinyl-5-enolpyruvoyl-6-hydroxy-3-cyclohexene-1-carboxylate 147 /s, 2-succinyl-5-enolpyruvoyl-6-hydroxy-3-cyclohexene-1-carboxylate 167 /s; evidence: experimental, PMID 18284213. Note: MenH was found to be a very efficient enzyme, with Kcat/KM = 2.0 x 10^7 M^-1s^-1. It does not appear to require the presence of a cofactor or divalent cation for activity [PMID 18284213].
4. (1R,6R)-6-hydroxy-2-succinylcyclohexa-2,4-diene-1-carboxylate => 2-succinylbenzoate + H2O (EC 4.2.1.113)
   enzyme: o-succinylbenzoate synthase, encoded by menC (b2261); cofactors: Mg2+; Km (1R,6R)-6-hydroxy-2-succinylcyclohexa-2,4-diene-1-carboxylate 16 µM; evidence: experimental, PMID 6337125, 10194342, 11403626
5. ATP + 2-succinylbenzoate + coenzyme A => AMP + diphosphate + 4-(2'-carboxyphenyl)-4-oxobutyryl-CoA (EC 6.2.1.26)
   enzyme: o-succinylbenzoate—CoA ligase, encoded by menE (b2260); cofactors: Mg2+; inhibited by diethylpyrocarbonate, Fe2+, Hg2+; Km 2-succinylbenzoate 1 µM, coenzyme A 360 µM, 2-succinylbenzoate 16 µM, ATP 73.5 µM; kcat 2-succinylbenzoate 0.766667 /s; evidence: experimental, PMID 6754698, 8626063, 8955296, 9324253, 26394156
6. H+ + 4-(2'-carboxyphenyl)-4-oxobutyryl-CoA => 1,4-dihydroxy-2-naphthoyl-CoA + H2O (EC 4.1.3.36)
   enzyme: 1,4-dihydroxy-2-naphthoyl-CoA synthase, encoded by menB (b2262); cofactors: hydrogen carbonate; inhibited by nitrate (competitive), 1,4-dihydroxy-2-naphthoyl-CoA (competitive); Km 4-(2'-carboxyphenyl)-4-oxobutyryl-CoA 25.9 µM; kcat 4-(2'-carboxyphenyl)-4-oxobutyryl-CoA 0.062 /s, 4-(2'-carboxyphenyl)-4-oxobutyryl-CoA 620 /s; evidence: experimental, PMID 6117313, 6754698, 1629162, 7045104, 20643650, 21627110, 21830810. Note: Nitrate is a competitive inhibitor with respect to the bicarbonate cofactor [PMID 20643650].  MenB and DHNA-CoA form a tight complex with a dissociation constant of less than 500 nM [PMID 21627110].
7. 1,4-dihydroxy-2-naphthoyl-CoA + H2O => H+ + 2-carboxy-1,4-naphthoquinol + coenzyme A (EC 3.1.2.28)
   enzyme: 1,4-dihydroxy-2-naphthoyl-CoA hydrolase, encoded by menI (b1686); Km benzoyl-CoA 25 µM, 1-hydroxy-2-naphthoyl-CoA 8 µM, 1,4-dihydroxy-2-naphthoyl-CoA 2.5 µM; kcat benzoyl-CoA 17.7 /s, 1-hydroxy-2-naphthoyl-CoA 14.8 /s, 1,4-dihydroxy-2-naphthoyl-CoA 6.2 /s; evidence: experimental, PMID 23564174, 24992697, 25010423. Note: The enzyme also has significant hydrolytic activity towards other aryl-CoA thioester substrates, but little activity towards acyl-CoA thioesters [PMID 23564174]. The substrate range was further investigated in [PMID 24992697].

Genes (8): entC, menF, menD, menH, menC, menE, menB, menI

This is the pathway 2-carboxy-1,4-naphthoquinol biosynthesis

Identifier: PWY-5837
Pathway class: 1,4-Dihydroxy-2-Naphthoate Biosynthesis
Part of: superpathway of chorismate metabolism; superpathway of menaquinol-8 biosynthesis I
Linked pathways: 2-carboxy-1,4-naphthoquinol -> demethylmenaquinol-8 biosynthesis I; chorismate -> chorismate biosynthesis I
Evidence: experimental

Summary:
General Background

2-carboxy-1,4-naphthoquinol (DHNA) is a branch point metabolite leading to the biosynthesis of menaquinone (vitamin K2, in bacteria), phylloquinone (vitamin K1, in plants), and many plant pigments, including some two-ring naphthoquinones (such as lawsone and 5-hydroxy-1,4-naphthoquinone) and the three-ring anthraquinones (such as alizarin and munjistin). These pigments are mostly found in the plant family Rubiaceae, where at least some of them are phytoalexins involved in plant defense. Many of these pigments were used as dyes since the early human history. Menaquinone (MK) or vitamin K2 is an essential nutrient for mammals as they are unable to synthesize it. 

The benzenoid ring (or A ring) of DHNA is derived from chorismate, synthesized via the shikimate pathway. The quinone ring (or B ring) of DHNA is formed by addition of 2-oxoglutarate. 

About This Pathway

The first step of the pathway, conversion of chorismate to isochorismate, is also the first step in the biosynthesis of enterobactin. E. coli encodes two enzymes that are able to catalyze this reaction; MenF is specific for this pathway. 

Addition of the succinic semialdehyde moiety of 2-oxoglutarate to isochorismate, catalyzed by MenD, results in the formation of the unstable compound SEPHCHC. A pyruvoyl group is subsequently eliminated by MenH, resulting in the prearomatic compound SHCHC. It has been shown that SEPHCHC also undergoes a spontaneous isomerization to iso-SEPHCHC, though it is still not known whether this isomer is also an acceptable substrate for MenH [PMID 35901288].

Dehydration of SEPHCHC by MenC results in the benzenoid aromatic compound 2-succinylbenzoate. In a reaction that requires ATP hydrolysis, MenE subsequently generates o-succinylbenzoyl-CoA. A dehydration reaction catalyzed by MenB results in the formation of DHNA-CoA. The final reaction, hydrolysis of DHNA-CoA to form 2-carboxy-1,4-naphthoquinol, was recently found to be catalyzed by 1,4-dihydroxy-2-naphthoyl-CoA hydrolase [PMID 23564174].

Reviewed in Meganathan, R. and O. Kwon (2009) "Biosynthesis of Menaquinone (Vitamin K2) and Ubiquinone (Coenzyme Q)." EcoSal 3.6.3.3.
